GAB2 (Homo sapiens): relations recorded in NCI Pathway Interaction Database
The pairs below are inferred automatically from reactions and complexes. Any citations are for those, not for the pair itself.

GAB2 catalyses a step that follows the step catalysed by PIP5K1A [PMID 1374684, 1381348, 1652056, 2466336, 2833705, 7543144 and 158 more]; PIP5K1B [PMID 1374684, 1381348, 1652056, 2466336, 2833705, 7543144 and 161 more]; PIP5K1C [PMID 1374684, 1381348, 1652056, 2466336, 2833705, 7543144 and 161 more]; PITPNA [PMID 1652056, 7982920, 8052307, 9029085, 9307042, 9593664 and 24 more].